Pathway: L-lysine biosynthesis via DAP pathway
Organism: Rippkaea orientalis (strain PCC 8801 / RF-1) (Cyanothece sp. (strain PCC 8801))

Class: Amino-acid biosynthesis

Sub-pathway: (S)-tetrahydrodipicolinate from L-aspartate
Step 4 of 4: 4-hydroxy-tetrahydrodipicolinate reductase, gene dapB (PCC8801_1680), UniProt B7JW41, EC 1.17.1.8
  (S)-2,3,4,5-tetrahydrodipicolinate + NAD(+) + H2O = (2S,4S)-4-hydroxy-2,3,4,5-tetrahydrodipicolinate + NADH + H(+) [RHEA:35323]
  (S)-2,3,4,5-tetrahydrodipicolinate + NADP(+) + H2O = (2S,4S)-4-hydroxy-2,3,4,5-tetrahydrodipicolinate + NADPH + H(+) [RHEA:35331]
  Location: Cytoplasm
  Evidence for the pathway: by sequence model

Sub-pathway: LL-2,6-diaminopimelate from (S)-tetrahydrodipicolinate (aminotransferase route)
Step 1 of 1: LL-diaminopimelate aminotransferase, gene dapL (PCC8801_0494), UniProt B7JVL5, EC 2.6.1.83
  (2S,6S)-2,6-diaminopimelate + 2-oxoglutarate = (S)-2,3,4,5-tetrahydrodipicolinate + L-glutamate + H2O + H(+) [RHEA:23988]
  Cofactors: pyridoxal 5'-phosphate
  Evidence for the pathway: by sequence model

Sub-pathway: DL-2,6-diaminopimelate from LL-2,6-diaminopimelate
Step 1 of 1: Diaminopimelate epimerase, gene dapF (PCC8801_2326), UniProt B7K1E7, EC 5.1.1.7
  (2S,6S)-2,6-diaminopimelate = meso-2,6-diaminopimelate [RHEA:15393]
  Location: Cytoplasm
  Function: Catalyzes the stereoinversion of LL-2,6-diaminopimelate (L,L-DAP) to meso-diaminopimelate (meso-DAP), a precursor of L-lysine and an essential component of the bacterial peptidoglycan.
  Evidence for the pathway: by sequence model
